# MFS transporter, OCT family, solute carrier family 22 (organic anion transporter), member 7
KEGG ortholog K08204
Symbol: SLC22A7, OAT2

Pathways
* Bile secretion (map04976)

Functional classification
* KEGG Orthology (KO) > Brite Hierarchies > Protein families: signaling and cellular processes > Transporters
* Transporters > Solute carrier family (SLC) > SLC22: Organic cation/anion/zwitterion transporter
* Transporters > Major facilitator superfamily (MFS) > Organic acid transporters > Organic cation transporter (OCT) family

Genes in model organisms
* Homo sapiens (human): SLC22A7
* Mus musculus (house mouse): Slc22a7
* Rattus norvegicus (rat): Slc22a7
* Danio rerio (zebrafish): slc22a7b.4, slc22a7b.3, slc22a7b.1, slc22a7a

Cross-references
* GO: 0008514
* TC: 2.A.1.19.15

References
* Kobayashi Y et al. Isolation, characterization and differential gene expression of multispecific organic anion transporter 2 in mice. Mol Pharmacol 62:7-14 (2002) doi:10.1124/mol.62.1.7
* Klaassen CD and Aleksunes LM. Xenobiotic, bile acid, and cholesterol transporters: function and regulation. Pharmacol Rev 62:1-96 (2010) doi:10.1124/pr.109.002014
